Relations of Homo sapiens SSBP1 in PhosphoSitePlus, through Pathway Commons

SSBP1 has its phosphorylation controlled by CHEK1 [PMID 21712546, 21851590, 23911959, 27251275].